L-leucyl-L-leucine(out) + H(+)(out) = L-leucyl-L-leucine(in) + H(+)(in)
Rhea reaction RHEA:71715

Participants:
- L-leucyl-L-leucine [Leu-Leu zwitterion] (outside): CHEBI:191208; formula C12H24N2O3, charge 0; SMILES CC(C)C[C@H](NC(=O)[C@@H]([NH3+])CC(C)C)C(=O)[O-]
- H(+) [hydron] (outside): CHEBI:15378; formula H, charge 1; SMILES [H+]
- L-leucyl-L-leucine [Leu-Leu zwitterion] (inside): CHEBI:191208; formula C12H24N2O3, charge 0; SMILES CC(C)C[C@H](NC(=O)[C@@H]([NH3+])CC(C)C)C(=O)[O-]
- H(+) [hydron] (inside): CHEBI:15378; formula H, charge 1; SMILES [H+]
Reaction SMILES (left to right): CC(C)C[C@H](NC(=O)[C@@H]([NH3+])CC(C)C)C(=O)[O-].[H+]>>CC(C)C[C@H](NC(=O)[C@@H]([NH3+])CC(C)C)C(=O)[O-].[H+]
Status: approved, transport across a membrane, chemically balanced.
Specific form of: a dipeptide(out) + H(+)(out) = a dipeptide(in) + H(+)(in) (RHEA:64392)

Enzymes curated in Swiss-Prot (5 proteins, 5 organisms):
- Oryctolagus cuniculus (Rabbit): SLC15A1, Solute carrier family 15 member 1 (P36836; physiological direction left-to-right; experimental; PMID:8139693)
- Canis lupus familiaris (Dog) (Canis familiaris): SLC15A1, Solute carrier family 15 member 1 (Q8WMX5; physiological direction left-to-right; by similarity)
- Homo sapiens (Human): SLC15A1, Solute carrier family 15 member 1 (P46059; physiological direction left-to-right; by similarity)
- Mus musculus (Mouse): Slc15a1, Solute carrier family 15 member 1 (Q9JIP7; physiological direction left-to-right; by similarity)
- Rattus norvegicus (Rat): Slc15a1, Solute carrier family 15 member 1 (P51574; physiological direction left-to-right; by similarity)

Literature: PMID:8139693
